Dinoprostone
Anopheles albimanus, Comparative Toxicogenomics Database, MeSH D015232

Dinoprostone results in increased expression of mRNA:
- CEC3 (PMID 18412259)
